An enzyme

## Reaction
* acetyl-CoA + UDP-4-amino-4,6-dideoxy-N-acetyl-beta-L-altrosamine = CoA + UDP-2,4-diacetamido-2,4,6-trideoxy-beta-L-altropyranose

## Reactions in KEGG
* UDP-4-amino-4,6-dideoxy-N-acetyl-beta-L-altrosamine + Acetyl-CoA <=> UDP-2,4-bis(acetamido)-2,4,6-trideoxy-beta-L-altropyranose + CoA (R09842)

## Substrates
* acetyl-CoA; UDP-4-amino-4,6-dideoxy-N-acetyl-beta-L-altrosamine

## Products
* CoA; UDP-2,4-diacetamido-2,4,6-trideoxy-beta-L-altropyranose

## Pathways
* O-Antigen nucleotide sugar biosynthesis (map00541)
* Metabolic pathways (map01100)

Name of this enzyme: UDP-4-amino-4,6-dideoxy-N-acetyl-beta-L-altrosamine N-acetyltransferase
EC 2.3.1.202
Class: Transferases > Acyltransferases > Transferring groups other than aminoacyl groups
Systematic name: acetyl-CoA:UDP-4-amino-4,6-dideoxy-N-acetyl-beta-L-altrosamine N-acetyltransferase
Also called: PseH

## Comment
* Isolated from Helicobacter pylori. The enzyme is involved in the biosynthesis of pseudaminic acid.

## Orthologs
* UDP-4-amino-4,6-dideoxy-N-acetyl-beta-L-altrosamine N-acetyltransferase (pseH, K15896)

## History
* EC 2.3.1.202 created 2012

## References
* Schoenhofen IC et al. Elucidation of the CMP-pseudaminic acid pathway in Helicobacter pylori: synthesis from UDP-N-acetylglucosamine by a single enzymatic reaction. Glycobiology 16:8C-14C (2006) PMID:16751642
